Mannose-6-phosphate isomerase (gene MPI, UniProt Q3SZI0, BMDBP01106)

Organism: Bos taurus
Type: enzyme
EC: 5.3.1.8
General function: Carbohydrate transport and metabolism
Specific function: Involved in the synthesis of the GDP-mannose and dolichol-phosphate-mannose required for a number of critical mannosyl transfer reactions.

Reactions
Mannose 6-phosphate <=> Fructose 6-phosphate

Associated metabolites
Mannose 6-phosphate

Pathways
Alpha-D-mannose 1-phosphate from D-fructose 6-phosphate: step 1/2; Fructose and Mannose Degradation (SMP0087197); GDP-alpha-D-mannose biosynthesis; Nucleotide-sugar biosynthesis